Pathway figure: Development and implementation of the SUM breast cancer cell line functional genomics knowledge base
Paper: Development and implementation of the SUM breast cancer cell line functional genomics knowledge base. Stephen P. Ethier, et al. NPJ Breast Cancer. 2020;6:30. PMC7374090, F3
Possible Homo sapiens genes, matched automatically to the figure's text: ANAPC4, RBX1, CDC23, SMC1A, ANAPC2, MAFK, MAL, ATR, SMC3, MCM7, MCM2, PLK1, CDC16, BUB1B, PCNA, RAD21, BUB3, CCNB3, CDC14B, E2F5, ANAPC10, ZBTB17, CDC26, CDC20

Caption: Results returned by the KEGG Pathway Engine for the essentialness of the Cell Cycle KEGG pathway in the SUM-149 cell line based on the screen hit data for that line. The KEGG Pathway Engine returns the pathway map with hit genes highlighted in red, and a table that shows for each hit gene, the rank in the screen, the expression level relative to normal cells as a Log2 ratio of the fold difference with respect to normal cells, and any targeted drugs associated with essential genes in the pathway.
